Slc1a1 mouse 1
GO-CAM causal activity model. Organism: Mus musculus, Rattus norvegicus.

Activities in causal order:
1. activity of Slc1a1 [mutant phenotype: PMID 28886095]
   part of: memory [PMID 28886095]; exploration behavior [PMID 28886095]; motor behavior [PMID 28886095]; brain development [PMID 28886095]; cytokine-mediated signaling pathway (occurs in blood (located in brain)) [PMID 28886095]; synapse organization (occurs in blood (located in brain)) [PMID 28886095]; glutathione metabolic process [PMID 28886095]; cytokine production [PMID 28886095]
2. activity of Slc1a1 [mutant phenotype: PMID 27040821]
   part of: response to axon injury [PMID 27040821]; superoxide metabolic process (part of response to axon injury) [PMID 27040821]; zinc ion transmembrane transport (part of response to axon injury) [PMID 27040821]; neuron apoptotic process (part of response to axon injury) [PMID 27040821]
   traumatic brain injury
3. activity of Slc1a1 [mutant phenotype: PMID 28507136]
   part of: response to amphetamine (part of locomotory behavior; part of gene expression) [PMID 28507136]; grooming behavior [PMID 28507136]; dopamine metabolic process [PMID 28507136]; G protein-coupled dopamine receptor signaling pathway [PMID 28507136]
4. activity of Slc1a1 [mutant phenotype: PMID 29229708]
   part of: glutamate receptor signaling pathway [PMID 29229708]; G protein-coupled dopamine receptor signaling pathway [PMID 29229708]; long-term synaptic potentiation [PMID 29229708]; motor behavior [PMID 29229708]
5. activity of Psen1 [mutant phenotype: PMID 15009636]
   is causally upstream of or within, positive effect (+) step 7 (gene expression) [mutant phenotype: PMID 15009636]; L-glutamate import across plasma membrane [mutant phenotype: PMID 15009636]; step 6 (endoplasmic reticulum calcium ion homeostasis) [mutant phenotype: PMID 15009636]
6. endoplasmic reticulum calcium ion homeostasis
   part of: L-glutamate import across plasma membrane [PMID 15009636]
7. gene expression
   input: Slc1a1 [PMID 15009636]
   part of: L-glutamate import across plasma membrane [PMID 15009636]
8. activity of Gfap [mutant phenotype: PMID 15135219]
   is causally upstream of or within, positive effect (+) step 11 (D-aspartate import across plasma membrane) [mutant phenotype: PMID 15135219]; step 10 (gene expression) [mutant phenotype: PMID 15135219]; step 9 (intracellular protein transport) [mutant phenotype: PMID 15135219]
9. intracellular protein transport
   input: Slc1a1 [PMID 15135219]; Slc1a2 [PMID 15135219]
   PMID:15135219 ; Immunohistochemical analysis demonstrated a region-specific modification of neuronal glutamate transporter, EAAT3 trafficking in the GFAP null phenotype. Analysis of primary cortical astrocyte cultures prepared from GFAP null and wild type mice demonstrated that loss of GFAP results in an inability to traffic the glial glutamate transporter, EAAT2, to the surface of the cell following protein kinase A (PKA) stimulation by dibutyryl cAMP
10. gene expression
   input: Slc1a3 [PMID 15135219]; Slc1a1 [PMID 15135219]
   PMID:15135219 ; Western blot analysis of cortical synaptosomal fractions
11. D-aspartate import across plasma membrane
   PMID:15135219 ; cortex and hippocampus of GFAP null animals
12. activity of Slc1a1 [direct assay, mutant phenotype: PMID 16858406]
   is causally upstream of or within step 14 (motor neuron apoptotic process) [direct assay, mutant phenotype: PMID 16858406]; L-glutamate import across plasma membrane [direct assay, mutant phenotype: PMID 16858406]
   positively regulates (+) step 13 (cysteine-type endopeptidase activity) [direct assay: PMID 16858406]
13. cysteine-type endopeptidase activity
   N-terminal-deleted EAAC1
14. motor neuron apoptotic process
   part of: response to axon injury [PMID 16858406]
15. activity of Slc1a1 [mutant phenotype: PMID 22221107]
   is causally upstream of or within step 16 (response to anesthetic) [mutant phenotype: PMID 22221107]; behavioral fear response [mutant phenotype: PMID 22221107]; learning or memory [mutant phenotype: PMID 22221107]
   CD-1 mice
16. response to anesthetic
   1.3% isoflurane
17. activity of Slc1a1 [mutant phenotype: PMID 24797327]
   is causally upstream of or within step 19 (neurotransmitter receptor transport to plasma membrane) [mutant phenotype: PMID 24797327]; step 18 (response to anesthetic) [mutant phenotype: PMID 24797327]; learning or memory [mutant phenotype: PMID 24797327]
18. response to anesthetic
   Isoflurane
19. neurotransmitter receptor transport to plasma membrane
   input: Gria1 [PMID 24797327]
20. activity of Slc1a1 [mutant phenotype: PMID 24412196]
   is causally upstream of or within step 22 (neurotransmitter receptor transport to plasma membrane) [mutant phenotype: PMID 24412196]; cellular response to ammonium ion [mutant phenotype: PMID 24412196]; step 21 (peptidyl-serine phosphorylation) [mutant phenotype: PMID 24412196]
21. peptidyl-serine phosphorylation
   input: Gria1 [PMID 24412196]
22. neurotransmitter receptor transport to plasma membrane
   input: Gria1 [PMID 24412196]
23. activity of Slc1a1 [mutant phenotype: PMID 22732503]
   is causally upstream of or within behavioral fear response [mutant phenotype: PMID 22732503]; step 25 (cellular response to oxidative stress) [mutant phenotype: PMID 22732503]; step 24 (glutathione metabolic process) [mutant phenotype: PMID 22732503]
24. glutathione metabolic process
   cerebral cortex and hippocampus
25. cellular response to oxidative stress
   cerebral cortex and hippocampus
26. L-amino acid transmembrane transporter activity, enabled by Slc3a1 [physical interaction: PMID 26739563]
   part of: L-cystine transport [PMID 26739563]; aspartate transmembrane transport [PMID 26739563]; L-glutamate transmembrane transport [PMID 26739563]
   We have reconstituted the purified AGT1-rBAT heterodimer into proteoliposomes and showed that AGT1 transports cystine, aspartate, and glutamate.
27. L-amino acid transmembrane transporter activity, enabled by Slc7a13 [physical interaction: PMID 26739563]
   part of: L-cystine transport [PMID 26739563]; aspartate transmembrane transport [PMID 26739563]; L-glutamate transmembrane transport [PMID 26739563]
   We have reconstituted the purified AGT1-rBAT heterodimer into proteoliposomes and showed that AGT1 transports cystine, aspartate, and glutamate.
28. activity of Slc1a1 [mutant phenotype: PMID 29720605]
   part of: response to decreased oxygen levels [PMID 29720605]; negative regulation of neuron apoptotic process [PMID 29720605]; neurogenesis [PMID 29720605]
29. activity of Arl6ip5 [direct assay, sequence orthology: PMID 12119102, PMID 12562531]
   is causally upstream of or within step 58 (response to chemical) [direct assay, sequence orthology: PMID 12562531]
   is causally upstream of or within, negative effect (-) L-glutamate import across plasma membrane [direct assay: PMID 12119102]
30. activity of Cav1 [mutant phenotype: PMID 17715130]
   is causally upstream of or within step 32 (protein transport) [mutant phenotype: PMID 17715130]; step 31 (caveolin-mediated endocytosis) [mutant phenotype: PMID 17715130]
31. caveolin-mediated endocytosis
   input: Slc1a1 [PMID 17715130]
32. protein transport
   input: Slc1a1 [PMID 17715130]
33. activity of Rtn2 [sequence orthology: PMID 18096700]
   is causally upstream of or within step 35 (protein transport) [sequence orthology: PMID 18096700]; step 34 (gene expression) [physical interaction: PMID 18096700]
34. gene expression
   target: Slc1a1
35. protein transport
   target: Slc1a1
36. activity of Grm2 [mutant phenotype: PMID 18720515]
   occurs in: hippocampus [PMID 18720515]
   is causally upstream of or within step 37 (gene expression) [mutant phenotype: PMID 18720515]
37. gene expression
   input: Grm3 [PMID 18720515]; Grin2a [PMID 18720515]; Slc1a1 [PMID 18720515]
   occurs in: hippocampus [PMID 18720515]
38. activity of Grm3 [mutant phenotype: PMID 18720515]
   occurs in: hippocampus [PMID 18720515]
   is causally upstream of or within step 39 (gene expression) [mutant phenotype: PMID 18720515]
39. gene expression
   input: Grm3 [PMID 18720515]; Slc1a3 [PMID 18720515]; Slc1a2 [PMID 18720515]
   occurs in: hippocampus [PMID 18720515]
40. activity of Arl6ip5 [mutant phenotype: PMID 18799673]
   occurs in: brain [PMID 18799673]
   is causally upstream of or within step 41 (glutathione metabolic process) [mutant phenotype: PMID 18799673]
   in the mouse brain as well as in primary cultured neurons
41. glutathione metabolic process
   occurs in: brain [PMID 18799673]
   in the mouse brain as well as in primary cultured neurons
42. activity of Slc1a1 [mutant phenotype: PMID 18799673]
   occurs in: brain [PMID 18799673]
   is causally upstream of or within step 43 (glutathione metabolic process) [mutant phenotype: PMID 18799673]
   in the mouse brain as well as in primary cultured neurons
43. glutathione metabolic process
   occurs in: brain [PMID 18799673]
   in the mouse brain as well as in primary cultured neurons
44. activity of Slc1a1 [mutant phenotype: PMID 22575539]
   is causally upstream of or within step 46 (response to axon injury) [mutant phenotype: PMID 22575539]; step 45 (intracellular zinc ion homeostasis) [mutant phenotype: PMID 22575539]
   CD-1 mice ; cortical neurons
45. intracellular zinc ion homeostasis
   part of: response to axon injury [PMID 22575539]
   CD-1 mice ; cortical neurons
46. response to axon injury
   CD-1 mice ; cortical neurons
47. activity of Slc1a1 [mutant phenotype: PMID 22732503]
   is causally upstream of or within behavioral fear response [mutant phenotype: PMID 22732503]; step 48 (glutathione metabolic process) [mutant phenotype: PMID 22732503]
48. glutathione metabolic process
   occurs in: cerebral cortex [PMID 22732503]
   part of: response to oxidative stress [PMID 22732503]
   cerebral cortex and hippocampus
49. activity of Slc1a1 [mutant phenotype: PMID 23827345, PMID 24334055]
   part of: response to anesthetic (part of response to axon injury; part of activation of protein kinase B activity) [PMID 23827345]
   is causally upstream of or within step 50 (response to xenobiotic stimulus) [mutant phenotype: PMID 24334055]
50. response to xenobiotic stimulus
   part of: response to axon injury [PMID 24334055]
51. activity of Slc1a1 [direct assay, mutant phenotype: PMID 11030592, PMID 15140926]
   is causally upstream of or within L-glutamate import across plasma membrane [direct assay, mutant phenotype: PMID 11030592, PMID 15140926]
52. activity of Slc1a4 [direct assay: PMID 11030592]
   is causally upstream of or within serine import across plasma membrane [direct assay: PMID 11030592]
53. activity of Slc1a1 [direct assay: PMID  11288147]
   is causally upstream of or within step 54 (cellular response to hypoxia) [direct assay: PMID  11288147]
54. cellular response to hypoxia
   C6 rat glial cells
55. activity of Slc1a2 [direct assay: PMID  11288147]
   is causally upstream of or within step 56 (cellular response to hypoxia) [direct assay: PMID  11288147]
56. cellular response to hypoxia
   GT1--7 mouse neuronal cell line
57. L-glutamate transmembrane transporter activity, enabled by Slc1a1 [direct assay, sequence orthology: PMID 11030592, PMID 12562531]
   is causally upstream of or within step 58 (response to chemical) [sequence orthology: PMID 12562531]
58. response to chemical
   Methyl-beta-cyclodextrin
59. L-cysteine transmembrane transporter activity, enabled by Slc1a1 [direct assay, protein inhibition: PMID 12614333]
   part of: glutathione biosynthetic process [PMID 12614333]
   PMID:12614333 ; cortical neuron cultures
60. L-cysteine transmembrane transporter activity, enabled by Slc1a2 [direct assay, protein inhibition: PMID 12614333]
   part of: glutathione biosynthetic process [PMID 12614333]
   PMID:12614333 ; cortical neuron cultures
61. activity of Grm1 [direct assay: PMID 15140926]
   is causally upstream of or within L-glutamate import across plasma membrane [direct assay: PMID 15140926]
   PMID:15140926 ; oriens-lacunosum moleculare (O-LM) interneurons in acute hippocampal slices
62. activity of Slc1a2 [mutant phenotype: PMID 15140926]
   is causally upstream of or within L-glutamate import across plasma membrane [mutant phenotype: PMID 15140926]
   PMID:15140926 ; Selective inhibition of GLT-1 [for glutamate transporter; EAAT2 (for excitatory amino acid transporter)] with dihydrokainate
63. activity of Slc1a3 [mutant phenotype: PMID 15140926, PMID 19766171]
   is causally upstream of or within L-glutamate import across plasma membrane [mutant phenotype: PMID 15140926, PMID 19766171]
64. monoatomic anion channel activity, enabled by Slc1a1 [direct assay: PMID 15471567]
   occurs in: plasma membrane [PMID 15471567]
   PMID:15471567 ; mouse glutamate transporters were expressed in the oocytes and targeted to the cell membrane
65. L-glutamate transmembrane transporter activity, enabled by Slc1a1 [direct assay: PMID 15471567]
   occurs in: plasma membrane [PMID 15471567]
   PMID:15471567 ; mouse glutamate transporters were expressed in the oocytes and targeted to the cell membrane
66. activity of Slc1a1 [direct assay: PMID 15635608]
   is causally upstream of or within cellular response to mercury ion [direct assay: PMID 15635608]
   Cerebellar granule cells
67. activity of Hccs [direct assay: PMID 16858406]
   occurs in: mitochondrion [PMID 16858406]
68. activity of Hccs [direct assay: PMID 16858406]
   occurs in: cytosol [PMID 16858406]
69. activity of Htr1a [mutant phenotype: PMID 16925594]
   is causally upstream of or within step 70 (gamma-aminobutyric acid signaling pathway) [mutant phenotype: PMID 16925594]
70. gamma-aminobutyric acid signaling pathway
   part of: adult behavior [PMID 16925594]
71. activity of Arl6ip5 [sequence orthology: PMID 18167356]
   is causally upstream of or within step 72 (protein transport) [sequence orthology: PMID 18167356]
72. protein transport
   target: Slc1a1
73. protein binding, enabled by Slc1a1 [physical interaction: PMID 18799673]
   occurs in: plasma membrane [PMID 18799673]
74. protein binding, enabled by Arl6ip5 [physical interaction: PMID 18799673]
   occurs in: plasma membrane [PMID 18799673]
75. activity of Il1a [direct assay: PMID 19766171]
   is causally upstream of or within step 76 (intracellular sodium ion homeostasis) [direct assay: PMID 19766171]
   IL-1 promoted increased glutamate uptake in Müller cells by suppressing intracel- lular Na + accumulation
76. intracellular sodium ion homeostasis
   IL-1 promoted increased glutamate uptake in Müller cells by suppressing intracel- lular Na + accumulation
77. activity of Slc1a3 [mutant phenotype: PMID 19766171]
   is causally upstream of or within intracellular sodium ion homeostasis [mutant phenotype: PMID 19766171]
78. activity of Slc1a1 [mutant phenotype: PMID 19766171]
   is causally upstream of or within L-glutamate import across plasma membrane [mutant phenotype: PMID 19766171]
   Müller cells
79. activity of Slc1a1 [mutant phenotype: PMID 19766171]
   is causally upstream of or within retina layer formation [mutant phenotype: PMID 19766171]
   Müller cells
80. activity of Slc1a1 [mutant phenotype: PMID 19923291]
   is causally upstream of or within step 81 (long-term synaptic potentiation) [mutant phenotype: PMID 19923291]
   reduces recruitment of perisynaptic/extrasynaptic NR2B-containing NMDARs, thereby facilitating induction of long-term potentiation by short bursts of high-frequency stimulation
81. long-term synaptic potentiation
   reduces recruitment of perisynaptic/extrasynaptic NR2B-containing NMDARs, thereby facilitating induction of long-term potentiation by short bursts of high-frequency stimulation
82. activity of Slc1a1 [mutant phenotype: PMID 19923291]
   is causally upstream of or within step 83 (establishment of protein localization) [mutant phenotype: PMID 19923291]
   reduces recruitment of perisynaptic/extrasynaptic NR2B-containing NMDARs, thereby facilitating induction of long-term potentiation by short bursts of high-frequency stimulation
83. establishment of protein localization
   reduces recruitment of perisynaptic/extrasynaptic NR2B-containing NMDARs, thereby facilitating induction of long-term potentiation by short bursts of high-frequency stimulation
84. activity of Slc1a1 [mutant phenotype: PMID 19923291]
   is causally upstream of or within step 85 (intracellular glutamate homeostasis) [mutant phenotype: PMID 19923291]
   buffers glutamate released during synaptic events and prolongs the time course of its clearance by astrocytes
85. intracellular glutamate homeostasis
   buffers glutamate released during synaptic events and prolongs the time course of its clearance by astrocytes
86. activity of Rab11a [mutant phenotype: PMID 20357106]
   is causally upstream of or within step 87 (protein localization to cell surface) [mutant phenotype: PMID 20357106]
87. protein localization to cell surface
   input: Slc1a1 [PMID 20357106]
88. activity of Slc1a1 [mutant phenotype: PMID 20875840]
   is causally upstream of or within step 89 (righting reflex) [mutant phenotype: PMID 20875840]
89. righting reflex
   part of: adult behavior [PMID 20875840]
90. activity of Slc1a1 [mutant phenotype: PMID 20875840]
   is causally upstream of or within step 91 (response to xenobiotic stimulus) [mutant phenotype: PMID 20875840]
91. response to xenobiotic stimulus
   part of: adult behavior [PMID 20875840]
92. activity of Slc1a1 [mutant phenotype: PMID 21084597]
   part of: intracellular zinc ion homeostasis [PMID 21084597]
93. activity of Arl6ip5 [mutant phenotype: PMID 22210510]
   is causally upstream of or within cellular response to oxidative stress [mutant phenotype: PMID 22210510]
94. activity of Arl6ip5 [mutant phenotype: PMID 22210510]
   is causally upstream of or within glutathione metabolic process [mutant phenotype: PMID 22210510]
95. activity of Arl6ip5 [mutant phenotype: PMID 22210510]
   is causally upstream of or within, negative effect (-) step 96 (protein localization to plasma membrane) [mutant phenotype: PMID 22210510]
96. protein localization to plasma membrane
   neuron
97. activity of Arl6ip5 [mutant phenotype: PMID 22210510]
   is causally upstream of or within learning or memory [mutant phenotype: PMID 22210510]
98. activity of Slc1a1 [mutant phenotype: PMID 23361868]
   part of: regulation of heart rate [PMID 23361868]
99. activity of Gria1 [direct assay: PMID 24412196]
   is causally upstream of or within step 100 (cellular response to ammonium ion) [direct assay: PMID 24412196]
100. cellular response to ammonium ion
   Tetraethylammonium also increased the phosphorylation of GluR1 at S845 Tetraethylammonium increased the trafficking of GluR1 and EAAT3 to the plasma membrane
101. activity of Slc1a1 [direct assay: PMID 24412196]
   is causally upstream of or within step 102 (cellular response to ammonium ion) [direct assay: PMID 24412196]
102. cellular response to ammonium ion
   Tetraethylammonium increased the trafficking of GluR1 and EAAT3 to the plasma membrane
103. activity of Slc1a1 [mutant phenotype: PMID 24412196]
   is causally upstream of or within step 104 (regulation of protein phosphorylation) [mutant phenotype: PMID 24412196]
104. regulation of protein phosphorylation
   input: Gria1 [PMID 24412196]
105. activity of Slc1a1 [mutant phenotype: PMID 24412196]
   is causally upstream of or within step 106 (regulation of protein targeting to membrane) [mutant phenotype: PMID 24412196]
106. regulation of protein targeting to membrane
   input: Gria1 [PMID 24412196]
107. activity of Ros1 [mutant phenotype: PMID 12399522]
   is causally upstream of or within step 108 (gene expression) [mutant phenotype: PMID 12399522]
108. gene expression
   input: Slc1a1 [PMID 12399522]
109. activity of Slc1a1 [mutant phenotype: PMID 23361868]
   is causally upstream of or within heart contraction [mutant phenotype: PMID 23361868]
110. activity of Slc1a1 [direct assay: PMID 21980460]
   is causally upstream of or within cellular response to bisphenol A [direct assay: PMID 21980460]
111. activity of Dnmt1 [direct assay: PMID 21980460]
   is causally upstream of or within cellular response to bisphenol A [direct assay: PMID 21980460]
112. activity of Dnmt3a [direct assay: PMID 21980460]
   is causally upstream of or within cellular response to bisphenol A [direct assay: PMID 21980460]
113. activity of Slc1a1 [mutant phenotype: PMID 25350110]
   is causally upstream of or within step 114 (response to decreased oxygen levels) [mutant phenotype: PMID 25350110]
114. response to decreased oxygen levels
   mice exhibited twice as much hippocampal neuronal death compared to wild-type female mice as well as increased reduction of neuronal glutathione, blood-brain barrier (BBB) disruption and vessel disorganization
115. protein binding, enabled by Slc7a13 [physical interaction: PMID 26739563]
   occurs in: apical plasma membrane [PMID 26739563]
   mouse kidney
116. protein binding, enabled by Slc3a1 [physical interaction: PMID 26739563]
   occurs in: apical plasma membrane [PMID 26739563]
   mouse kidney
117. activity of Slc3a1 [mutant phenotype: PMID 26739563]
   part of: gene expression (input Slc7a13) [PMID 26739563]
118. activity of Slc1a3 [direct assay: PMID 27208619]
   part of: cellular response to cocaine [PMID 27208619]
   cocaine treatment increased phosphorylation on serine residues in all three EAAT subtypes.
119. activity of Slc1a2 [direct assay: PMID 27208619]
   part of: cellular response to cocaine [PMID 27208619]
   cocaine treatment increased phosphorylation on serine residues in all three EAAT subtypes.
120. activity of Slc1a1 [direct assay: PMID 27208619]
   part of: cellular response to cocaine [PMID 27208619]
   cocaine treatment increased phosphorylation on serine residues in all three EAAT subtypes.
121. activity of Slc1a1 [direct assay, mutant phenotype: PMID 28049029]
   part of: response to morphine (part of conditioned place preference) [PMID 28049029]
122. activity of Slc1a1 [mutant phenotype: PMID 28703795]
   part of: retina development in camera-type eye [PMID 28703795]
123. activity of Npc1 [mutant phenotype: PMID 29463856]
   part of: gene expression (input Slc1a3; input Slc1a2; input Slc1a6; input Sptbn2) [PMID 29463856]
124. activity of Slc1a1 [mutant phenotype: PMID 29677370]
   part of: retina layer formation [PMID 29677370]
125. activity of Slc1a1 [mutant phenotype: PMID 28886095]
   part of: adult behavior [PMID 28886095]
126. L-serine transmembrane transporter activity, enabled by Slc1a4 [direct assay: PMID 11030592]
127. L-glutamate transmembrane transporter activity, enabled by Slc1a6 [mutant phenotype: PMID 14715943]
   PMID:14715943 ; climbing fiber Cerebellar Purkinje cells
128. L-glutamate transmembrane transporter activity, enabled by Slc1a1 [mutant phenotype: PMID 14715943]
   PMID:14715943 ; climbing fiber Cerebellar Purkinje cells
129. L-glutamate transmembrane transporter activity, enabled by Grik1 [mutant phenotype: PMID 14715943]
   PMID:14715943 ; climbing fiber Cerebellar Purkinje cells
130. protein binding, enabled by Slc1a1 [physical interaction: PMID 16858406, PMID 17715130]
131. protein binding, enabled by Hccs [physical interaction: PMID 16858406]
132. protein binding, enabled by Xiap [physical interaction: PMID 16858406]
133. protein binding, enabled by Cav1 [physical interaction: PMID 17715130]
134. protein binding, enabled by Cav2 [physical interaction: PMID 17715130]
135. protein binding, enabled by Rtn2 [physical interaction: PMID 18096700]
136. protein binding, enabled by Slc1a1 [physical interaction: PMID 18096700]
137. protein binding, enabled by Arl6ip5 [physical interaction: PMID 18096700]

Gene products: Arl6ip5, Cav1, Cav2, Dnmt1, Dnmt3a, Gfap, Gria1, Grik1, Grin2a, Grm1, Grm2, Grm3, Hccs, Htr1a, Il1a, Npc1, Psen1, Rab11a, Ros1, Rtn2, Slc1a1, Slc1a2, Slc1a3, Slc1a4, Slc1a6, Slc3a1, Slc7a13, Sptbn2, Xiap